Gibberellin biosynthesis in Arabidopsis thaliana (Mouse-ear cress)

Class: Plant hormone biosynthesis

Member: Ent-copalyl diphosphate synthase, chloroplastic, gene GA1 (At4g02780), UniProt Q38802, EC 5.5.1.13
  (2E,6E,10E)-geranylgeranyl diphosphate => ent-copalyl diphosphate [RHEA:14841] PMID:17457817, PMID:20430888
  Cofactors: Mg(2+)
  Regulation: Inhibited by high concentrations of magnesium.
  Location: Plastid, chloroplast
  Evidence for the pathway: experimental (PMID:17457817, PMID:20430888)
Member: Ent-kaur-16-ene synthase, chloroplastic, gene GA2 (At1g79460), UniProt Q9SAK2, EC 4.2.3.19
  ent-copalyl diphosphate => ent-kaur-16-ene + diphosphate [RHEA:22220] PMID:17456599, PMID:9536043
  Cofactors: Mg(2+)
  Location: Plastid, chloroplast
  Evidence for the pathway: experimental (PMID:17456599, PMID:9536043)
Member: Gibberellin 20 oxidase 1, gene GA20OX1 (At4g25420), UniProt Q39110, EC 1.14.11.-
  gibberellin A12 + 2 2-oxoglutarate + 3 O2 + H(+) => gibberellin A9 + 2 succinate + 3 CO2 + 2 H2O [RHEA:60772] PMID:7630935
  gibberellin A12 + 2-oxoglutarate + O2 => gibberellin A15 + succinate + CO2 [RHEA:60776] PMID:7630935
  gibberellin A15 + 2-oxoglutarate + O2 => gibberellin A24 + succinate + CO2 + H2O [RHEA:60780] PMID:7630935
  gibberellin A53 + 2-oxoglutarate + O2 => gibberellin A44 + succinate + CO2 [RHEA:60800] PMID:7630935
  Cofactors: Fe(2+), L-ascorbate
Member: Gibberellin 20 oxidase 2, gene GA20OX2 (At5g51810), UniProt Q39111, EC 1.14.11.-
  gibberellin A12 + 2 2-oxoglutarate + 3 O2 + H(+) => gibberellin A9 + 2 succinate + 3 CO2 + 2 H2O [RHEA:60772] PMID:7630935
  gibberellin A12 + 2-oxoglutarate + O2 => gibberellin A15 + succinate + CO2 [RHEA:60776] PMID:7630935
  gibberellin A15 + 2-oxoglutarate + O2 => gibberellin A24 + succinate + CO2 + H2O [RHEA:60780] PMID:7630935
  gibberellin A53 + 2-oxoglutarate + O2 => gibberellin A44 + succinate + CO2 [RHEA:60800] PMID:7630935
  gibberellin A12 + 3 2-oxoglutarate + 3 O2 => gibberellin A25 + 3 succinate + 3 CO2 + H2O + H(+) [RHEA:60768] PMID:7630935
  Cofactors: Fe(2+), L-ascorbate
Member: Gibberellin 20 oxidase 3, gene GA20OX3 (At5g07200), UniProt Q39112, EC 1.14.11.-
  gibberellin A12 + 2 2-oxoglutarate + 3 O2 + H(+) => gibberellin A9 + 2 succinate + 3 CO2 + 2 H2O [RHEA:60772] PMID:7630935
  gibberellin A12 + 3 2-oxoglutarate + 3 O2 => gibberellin A25 + 3 succinate + 3 CO2 + H2O + H(+) [RHEA:60768] PMID:7630935
  gibberellin A53 + 2 2-oxoglutarate + 3 O2 + H(+) => gibberellin A20 + 2 succinate + 3 CO2 + 2 H2O [RHEA:60796] PMID:7630935
  Cofactors: Fe(2+), L-ascorbate
Member: Gibberellin 20 oxidase 4, gene GA20OX4 (At1g60980), UniProt Q9C955, EC 1.14.11.-
  gibberellin A12 + 2 2-oxoglutarate + 3 O2 + H(+) => gibberellin A9 + 2 succinate + 3 CO2 + 2 H2O [RHEA:60772]
  gibberellin A53 + 2 2-oxoglutarate + 3 O2 + H(+) => gibberellin A20 + 2 succinate + 3 CO2 + 2 H2O [RHEA:60796]
  Cofactors: Fe(2+), L-ascorbate
Member: Gibberellin 20 oxidase 5, gene GA20OX5 (At1g44090), UniProt Q4PT02, EC 1.14.11.-
  gibberellin A12 + 2 2-oxoglutarate + 3 O2 + H(+) => gibberellin A9 + 2 succinate + 3 CO2 + 2 H2O [RHEA:60772]
  gibberellin A53 + 2 2-oxoglutarate + 3 O2 + H(+) => gibberellin A20 + 2 succinate + 3 CO2 + 2 H2O [RHEA:60796]
  Cofactors: Fe(2+), L-ascorbate
Member: Gibberellin 2-beta-dioxygenase 1, gene GA2OX1 (At1g78440), UniProt Q8LEA2, EC 1.14.11.13
  gibberellin A1 + 2-oxoglutarate + O2 = gibberellin A8 + succinate + CO2 [RHEA:15005]
  Cofactors: Fe(2+)
  Function: Catalyzes the 2-beta-hydroxylation of several biologically active gibberellins, leading to the homeostatic regulation of their endogenous level. Catabolism of gibberellins (GAs) plays a central role in plant development. Converts GA9/GA20 to GA51/GA29 and GA4/GA1 to GA34/GA8.
Member: Gibberellin 2-beta-dioxygenase 2, gene GA2OX2 (At1g30040), UniProt Q9XFR9, EC 1.14.11.13
  gibberellin A1 + 2-oxoglutarate + O2 = gibberellin A8 + succinate + CO2 [RHEA:15005]
  Cofactors: Fe(2+)
Member: Gibberellin 2-beta-dioxygenase 3, gene GA2OX3 (At2g34555), UniProt O64692, EC 1.14.11.13
  gibberellin A1 + 2-oxoglutarate + O2 = gibberellin A8 + succinate + CO2 [RHEA:15005]
  Cofactors: Fe(2+)
  Function: Catalyzes the 2-beta-hydroxylation of several biologically active gibberellins, leading to the homeostatic regulation of their endogenous level. Catabolism of gibberellins (GAs) plays a central role in plant development. Converts GA9/GA20 to GA51/GA29 and GA4/GA1 to GA34/GA8.
Member: Gibberellin 2-beta-dioxygenase 4, gene GA2OX4 (At1g47990), UniProt Q9C7Z1, EC 1.14.11.13
  gibberellin A1 + 2-oxoglutarate + O2 = gibberellin A8 + succinate + CO2 [RHEA:15005]
  Cofactors: Fe(2+)
  Function: Catalyzes the 2-beta-hydroxylation of several biologically active gibberellins, leading to the homeostatic regulation of their endogenous level. Catabolism of gibberellins (GAs) plays a central role in plant development. Converts GA9/GA20 to GA51/GA29 and GA4/GA1 to GA34/GA8.
Member: Gibberellin 2-beta-dioxygenase 6, gene GA2OX6 (At1g02400), UniProt Q9FZ21, EC 1.14.11.13
  gibberellin A1 + 2-oxoglutarate + O2 = gibberellin A8 + succinate + CO2 [RHEA:15005]
  Cofactors: Fe(2+)
  Function: Catalyzes the 2-beta-hydroxylation of several biologically active gibberellins, leading to the homeostatic regulation of their endogenous level. Catabolism of gibberellins (GAs) plays a central role in plant development. Converts GA9/GA20 to GA51/GA29 and GA4/GA1 to GA34/GA8. Has no C20-GA 2 oxidase activity against GA12 and GA53.
Member: Gibberellin 2-beta-dioxygenase 7, gene GA2OX7 (At1g50960), UniProt Q9C6I4, EC 1.14.11.13
  gibberellin A1 + 2-oxoglutarate + O2 = gibberellin A8 + succinate + CO2 [RHEA:15005]
  Cofactors: Fe(2+)
  Function: Catalyzes the 2-beta-hydroxylation of gibberellins (GA) precursors, rendering them unable to be converted to active GAs. Hydroxylates the C20-GA GA12 and GA53, but is not active on C19-GAs, like GA1, GA4, GA9 and GA20.
Member: Gibberellin 2-beta-dioxygenase 8, gene GA2OX8 (At4g21200), UniProt O49561, EC 1.14.11.13
  gibberellin A1 + 2-oxoglutarate + O2 = gibberellin A8 + succinate + CO2 [RHEA:15005]
  Cofactors: Fe(2+)
Member: Gibberellin 3-beta-dioxygenase 1, gene GA3OX1 (At1g15550), UniProt Q39103, EC 1.14.11.15
  gibberellin A9 + 2-oxoglutarate + O2 => gibberellin A4 + succinate + CO2 [RHEA:68996] PMID:9625708
  gibberellin A20 + 2-oxoglutarate + O2 => gibberellin A1 + succinate + CO2 [RHEA:10104] PMID:9625708
  Cofactors: L-ascorbate, Fe cation
Member: Gibberellin 3-beta-dioxygenase 2, gene GA3OX2 (At1g80340), UniProt Q9ZT84, EC 1.14.11.15
  gibberellin A20 + 2-oxoglutarate + O2 => gibberellin A1 + succinate + CO2 [RHEA:10104] PMID:9836749
  Cofactors: L-ascorbate, Fe(2+)
  Function: Converts the inactive gibberellin (GA) precursors GA9 and GA20 in the bioactives gibberellins GA4 and GA1 (PubMed:9836749). Involved in the production of bioactive GA for vegetative growth and development (PubMed:16460513).
  Evidence for the pathway: curator inference
Member: Gibberellin 3-beta-dioxygenase 3, gene GA3OX3 (At4g21690), UniProt Q9SVS8, EC 1.14.11.15
  gibberellin A20 + 2-oxoglutarate + O2 = gibberellin A1 + succinate + CO2 [RHEA:10104]
  Cofactors: L-ascorbate, Fe cation
Member: Gibberellin 3-beta-dioxygenase 4, gene GA3OX4 (At1g80330), UniProt Q9C971, EC 1.14.11.15
  gibberellin A20 + 2-oxoglutarate + O2 => gibberellin A1 + succinate + CO2 [RHEA:10104] PMID:16181493
  Cofactors: L-ascorbate, Fe cation
  Evidence for the pathway: experimental (PMID:16181493)
Member: Ent-kaurenoic acid oxidase 1, gene KAO1 (At1g05160), UniProt O23051, EC 1.14.14.107
  ent-kaur-16-en-19-oate + 3 reduced [NADPH--hemoprotein reductase] + 3 O2 => gibberellin A12 + 3 oxidized [NADPH--hemoprotein reductase] + 4 H2O + 4 H(+) [RHEA:33219] PMID:11172076
  ent-kaur-16-en-19-oate + reduced [NADPH--hemoprotein reductase] + O2 => ent-7alpha-hydroxykaur-16-en-19-oate + oxidized [NADPH--hemoprotein reductase] + H2O + H(+) [RHEA:19241] PMID:11172076
  ent-7alpha-hydroxykaur-16-en-19-oate + reduced [NADPH--hemoprotein reductase] + O2 => gibberellin A12 aldehyde + oxidized [NADPH--hemoprotein reductase] + 2 H2O + H(+) [RHEA:22904] PMID:11172076
  gibberellin A12 aldehyde + reduced [NADPH--hemoprotein reductase] + O2 => gibberellin A12 + oxidized [NADPH--hemoprotein reductase] + H2O + 2 H(+) [RHEA:22700] PMID:11172076
  Cofactors: heme
  Location: Endoplasmic reticulum membrane; Single-pass membrane protein
  Evidence for the pathway: experimental (PMID:11172076)
Member: Ent-kaurenoic acid oxidase 2, gene KAO2 (At2g32440), UniProt Q9C5Y2, EC 1.14.14.107
  ent-kaur-16-en-19-oate + 3 reduced [NADPH--hemoprotein reductase] + 3 O2 => gibberellin A12 + 3 oxidized [NADPH--hemoprotein reductase] + 4 H2O + 4 H(+) [RHEA:33219] PMID:11172076
  ent-kaur-16-en-19-oate + reduced [NADPH--hemoprotein reductase] + O2 => ent-7alpha-hydroxykaur-16-en-19-oate + oxidized [NADPH--hemoprotein reductase] + H2O + H(+) [RHEA:19241] PMID:11172076
  ent-7alpha-hydroxykaur-16-en-19-oate + reduced [NADPH--hemoprotein reductase] + O2 => gibberellin A12 aldehyde + oxidized [NADPH--hemoprotein reductase] + 2 H2O + H(+) [RHEA:22904] PMID:11172076
  gibberellin A12 aldehyde + reduced [NADPH--hemoprotein reductase] + O2 => gibberellin A12 + oxidized [NADPH--hemoprotein reductase] + H2O + 2 H(+) [RHEA:22700] PMID:11172076
  Cofactors: heme
  Location: Endoplasmic reticulum membrane; Single-pass membrane protein
  Function: Catalyzes three successive oxidations of ent-kaurenoic acid giving gibberellin 12 (GA12), a key step in gibberellins (GAs) biosynthesis. GAs, which are involved many processes, including stem elongation, play a central role in plant development.
  Evidence for the pathway: experimental (PMID:11172076)
Member: Ent-kaurene oxidase, chloroplastic, gene KO (At5g25900), UniProt Q93ZB2, EC 1.14.14.86
  ent-kaur-16-ene + 3 reduced [NADPH--hemoprotein reductase] + 3 O2 => ent-kaur-16-en-19-oate + 3 oxidized [NADPH--hemoprotein reductase] + 4 H2O + 4 H(+) [RHEA:32323] PMID:20698828, PMID:9952446
  ent-kaur-16-ene + reduced [NADPH--hemoprotein reductase] + O2 => ent-kaur-16-en-19-ol + oxidized [NADPH--hemoprotein reductase] + H2O + H(+) [RHEA:13045] PMID:20698828, PMID:9952446
  ent-kaur-16-en-19-ol + reduced [NADPH--hemoprotein reductase] + O2 => ent-kaur-16-en-19-al + oxidized [NADPH--hemoprotein reductase] + 2 H2O + H(+) [RHEA:21304] PMID:20698828, PMID:9952446
  ent-kaur-16-en-19-al + reduced [NADPH--hemoprotein reductase] + O2 => ent-kaur-16-en-19-oate + oxidized [NADPH--hemoprotein reductase] + H2O + 2 H(+) [RHEA:10928] PMID:20698828, PMID:9952446
  Cofactors: heme
  Location: Plastid, chloroplast outer membrane; Single-pass membrane protein
